Organisms with evidence: Strobilanthes cusia, Persicaria tinctoria
Source: PlantCyc 17.0

Reaction steps:
1. indole + dioxygen + NADH + H+ => cis-indole-2,3-dihydrodiol + NAD+ (EC 1.13.11)
   no enzyme is linked to this step in the database
2. cis-indole-2,3-dihydrodiol => indoxyl + H2O (spontaneous)
3. 2 indoxyl + dioxygen => indigo + 2 H2O (spontaneous)

This is the pathway indigo biosynthesis

Identifier: PWY-6069
Pathway class: Secondary Metabolite Biosynthesis
Expected taxonomic range: Viridiplantae; Bacteria
References: PMID 10680172, 10795317, 6353574

Summary:
indican is the β-D-glucoside of indoxyl, and is found in several plant families, the most important being Acanthaceae, Asclepiadaceae, Apocynaceae, Fabaceae, and Polygonaceae. The function of indican in plants is still unknown. After enzymic or chemical hydrolysis, indican can converted back to indoxyl, which can spontaneously dimerize (in the presence of oxygen) to indigo. Indigo was one of the most important dye compounds in the past, and is still an esteemed dye today. The pathway for indican biosynthesis diverts from that of L-tryptophan at indole, which is produced from (1S,2R)-1-C-(indol-3-yl)glycerol 3-phosphate by the tryptophan synthase subunit α. Indole is converted by dioxygenase systems (enzyme complexes that form cis-dihydrodiols) to cis-indole-2,3-dihydrodiol, which spontaneously eliminate a water molecule to form indoxyl. While dioxygenase enzymes from the plants that are konwn to produce indigo have not been studied yet, bacterial enzymes, such as naphthalene 1,2-dioxygenase from Pseudomonas putida, have been used successfully for the production of indican in strain of E. coli engineered to produce indigo [PMID 6353574]. In the plant, indoxyl is converted to indican by indoxyl-UDPG glucosyltransferase. This enzyme has been purified from Baphicacanthus cusia [PMID 10680172] and Persicaria tinctoria [PMID 10795317]. However, as mentioned above, in the absence of this enzyme indoxyl can dimerize spontaneously to indigo.
